UMP biosynthesis via de novo pathway in Nitrobacter winogradskyi (strain ATCC 25391 / DSM 10237 / CIP 104748 / NCIMB 11846 / Nb-255)

Class: Pyrimidine metabolism

Sub-pathway: (S)-dihydroorotate from bicarbonate
Step 2 of 3: Aspartate carbamoyltransferase catalytic subunit, gene pyrB (Nwi_2007), UniProt Q3SR25, EC 2.1.3.2
  carbamoyl phosphate + L-aspartate = N-carbamoyl-L-aspartate + phosphate + H(+) [RHEA:20013]
  Function: Catalyzes the condensation of carbamoyl phosphate and aspartate to form carbamoyl aspartate and inorganic phosphate, the committed step in the de novo pyrimidine nucleotide biosynthesis pathway.
  Evidence for the pathway: by sequence model

Sub-pathway: UMP from orotate
Step 2 of 2: Orotidine 5'-phosphate decarboxylase, gene pyrF (Nwi_1862), UniProt Q3SRG9, EC 4.1.1.23
  orotidine 5'-phosphate + H(+) = UMP + CO2 [RHEA:11596]
  Evidence for the pathway: by sequence model
